ATP2B4 (Homo sapiens): relations recorded in PhosphoSitePlus

ATP2B4 has its phosphorylation controlled by PTK2 [PMID 12540962, 25847233].